Organism: Homo sapiens

Regulation collected from pathway and interaction resources:
- Binding partners, no direction known: EWSR1 [HPRD, SPIKE; PMID 16189514]

Intercellular roles and location: intracellular

Target: DNAJB3
Identifier: Q8WWF6
Protein name: Putative DnaJ homolog subfamily B member 3